Causal activity model. Organism: Homo sapiens.

1. receptor ligand activity, enabled by POMC [direct assay: PMID 8463333]
   input: MC1R [PMID 8463333]
   occurs in: extracellular region [PMID 8463333]
   part of: adenylate cyclase-activating G protein-coupled receptor signaling pathway (part of positive regulation of melanin biosynthetic process) [PMID 8463333]
   directly positively regulates (+) step 2 (MC1R melanocyte-stimulating hormone receptor activity) [direct assay: PMID 8463333]

2. melanocyte-stimulating hormone receptor activity, enabled by MC1R [direct assay: PMID 8463333]
   input: GNAS [PMID 8463333]
   occurs in: plasma membrane (part of melanocyte) [PMID 31097585]
   part of: adenylate cyclase-activating G protein-coupled receptor signaling pathway (part of positive regulation of melanin biosynthetic process) [PMID 8463333]
   directly positively regulates (+) step 3 (GNAS G protein activity) [direct assay: PMID 8463333]

3. G protein activity, enabled by GNAS [direct assay: PMID 17110384]
   occurs in: cytoplasmic side of plasma membrane [PMID 12135370]
   part of: adenylate cyclase-activating G protein-coupled receptor signaling pathway [PMID 17110384]
   directly positively regulates (+) step 4 (ADCY6 adenylate cyclase activity) [direct assay: PMID 17110384]

4. adenylate cyclase activity, enabled by ADCY6 [direct assay: PMID 17916776, PMID 23842570]
   output: 3',5'-cyclic AMP [PMID 17916776, PMID 23842570]
   part of: adenylate cyclase-activating G protein-coupled receptor signaling pathway [PMID 17110384]

Gene products: ADCY6, GNAS, MC1R, POMC

Model: Signaling by alpha-MSH mediated by MC1R receptor via G-alpha-s (activatory)_Melanogenesis (Human)
Replace POMC with PRO_0000024970